BZW1P2 (Homo sapiens): relations recorded in Comparative Toxicogenomics Database

BZW1P2 is affected by chloropicrin [PMID 26352163]; valproic acid [PMID 29154799].